# T-box(Val) regulon

Organism: Lactococcus lactis subsp. cremoris SK11
Source: RegPrecise 3
Regulator type: RNA regulatory element
Size: 2 genes in 1 operons
Method: comparative genomics reconstruction; positions are relative to the first gene's start codon

Regulated operons:
- LACR_2480-valS. Element: AAACAAGTTGACGAG... at -320 (score 83.9). Genes: LACR_2480: hypothetical protein; valS (LACR_2479): Valyl-tRNA synthetase (EC 6.1.1.9).

Biological process: Amino acid metabolism
Effector: Val-tRNA
Regulator family: RF00230
Regulog: T-box(Val) - Streptococcaceae
